2-methylcitrate cycle I

Source: MetaCyc pathway diagram

Identifier: PWY0-42

Processes:
1. propanoate + coenzyme A + ATP => propanoyl-CoA + AMP + diphosphate
   catalysed by: Acs; PrpE (needs or is activated by Mg2+) (inhibited by adenosine 5'-propyl phosphate); AcsA; PrpE
2. H2O + propanoyl-CoA + oxaloacetate <=> (2S,3S)-2-methylcitrate + H+ + coenzyme A
   catalysed by: PrpC
3. (2S,3S)-2-methylcitrate <=> H2O + cis-2-methylaconitate
   catalysed by: PrpD
4. cis-2-methylaconitate + H2O <=> (2R,3S)-2-methylisocitrate
   catalysed by: AcnA; AcnB
5. (2R,3S)-2-methylisocitrate <=> succinate + pyruvate
   catalysed by: PrpB; PrpB (needs or is activated by Mg2+); PrpB (needs or is activated by Mg2+) (inhibited by 3-bromopyruvate, Ca2+)
